MNXR154353: Acyl-CoA dehydrogenase (8:1(4Z))

Reaction: (2E,4Z)-octadienoyl-CoA + FADH2 = (4Z)-octenoyl-CoA + FAD
Not balanced or not checked.
Compounds:
- (2E,4Z)-octadienoyl-CoA (MNXM1093460; biggM:oc24coa)
- FADH2 (MNXM1105762; chebi:58307), C27H33N9O15P2, charge -2, SMILES CC1=CC2=C(C=C1C)N(C[C@H](O)[C@H](O)[C@H](O)COP(=O)([O-])OP(=O)([O-])OC[C@H]1O[C@@H](N3C=NC4=C3N=CN=C4N)[C@H](O)[C@@H]1O)C1=C(N2)C(=O)NC(=O)N1
- (4Z)-octenoyl-CoA (MNXM1093466; biggM:oc4coa)
- FAD (MNXM1364149; chebi:57692), C27H33N9O15P2, charge 0, SMILES CC1=CC2=C(C=C1C)N(C[C@H](O)[C@H](O)[C@H](O)COP(=O)(O)OP(=O)(O)OC[C@H]1O[C@@H](N3C=NC4=C3N=CN=C4N)[C@H](O)[C@@H]1O)C1=NC(=O)NC(=O)C1=N2

The same reaction in each source database:
- BiGG ACOADH81_4Z_m (Acyl-CoA dehydrogenase (8:1(4Z))): Flavin adenine dinucleotide reduced + (2E,4Z)-octadienoyl-CoA = Flavin adenine dinucleotide oxidized + (4Z)-octenoyl-CoA
